MNXR155190: Transport (ATP-Dependent) into Extracellular Space

Reaction: H(+) (MNXM1) [side 1] + ADP (MNXM40333) [side 1] + (5S,15S)-dihydroxy-(6E,8Z,11Z,13E)-eicosatetraenoate (MNXM735120) [side 2] + phosphate (MNXM9) [side 1] = ATP (MNXM3) [side 1] + (5S,15S)-dihydroxy-(6E,8Z,11Z,13E)-eicosatetraenoate (MNXM735120) [side 1] + H2O (WATER) [side 1]
Mass and charge balanced. Transport between compartments.
Compounds:
- H(+) (MNXM1; mnx:PROTON), H, charge 1, SMILES [H+]
- ADP (MNXM40333; chebi:456216), C10H12N5O10P2, charge -3, SMILES NC1=NC=NC2=C1N=CN2[C@@H]1O[C@H](COP(=O)([O-])OP(=O)([O-])[O-])[C@@H](O)[C@H]1O
- (5S,15S)-dihydroxy-(6E,8Z,11Z,13E)-eicosatetraenoate (MNXM735120; chebi:90813), C20H31O4, charge -1, SMILES CCCCC[C@H](O)/C=C/C=C\C/C=C\C=C\[C@@H](O)CCCC(=O)[O-]
- phosphate (MNXM9; chebi:43474), HO4P, charge -2, SMILES [H]OP(=O)([O-])[O-]
- ATP (MNXM3; chebi:30616), C10H12N5O13P3, charge -4, SMILES NC1=NC=NC2=C1N=CN2[C@@H]1O[C@H](COP(=O)([O-])OP(=O)([O-])OP(=O)([O-])[O-])[C@@H](O)[C@H]1O
- H2O (WATER; mnx:WATER), H2O, charge 0, SMILES [H]O[H]

The same reaction in each source database:
- BiGG CE7096te (Transport (ATP-Dependent) into Extracellular Space): ADP C10H12N5O10P2 [cytosol] + H+ [cytosol] + Phosphate [cytosol] + 5,15-DiHETE [extracellular] = ATP C10H12N5O13P3 [cytosol] + H2O H2O [cytosol] + 5,15-DiHETE [cytosol]
- VMH CE7096te: Water [cytosol] + ATP [cytosol] + 5,15-DiHETE [cytosol] => h [cytosol] + ADP [cytosol] + hydrogenphosphate [cytosol] + 5,15-DiHETE [extracellular]
